H2O2
Signalling relations curated in SPIKE. Organism: Homo sapiens.

- Upstream: RRM2B inhibits (-) H2O2 by mrna stability [Xue 2006, PMID 16488986]
- Downstream: H2O2 activates (+) ATM [Guo 2010, PMID 21150274]
- Downstream: H2O2 activates (+) Damaged DNA bases [Jornot 1998, PMID 9742216]
- Downstream: H2O2 inhibits (-) the regulation of MAP3K5 by GLRX, acting on GLRX [Song 2002, PMID 12244106]
- Downstream: H2O2 activates (+) TRAF6 [Li 2006, PMID 16354686]
- Downstream: H2O2 inhibits (-) PTEN [Leslie 2003, PMID 14532122]
- Interacts with: ROS/RNS [PMID 16760486]